Ligand: EDN3
Organism: Homo sapiens
Protein name: Endothelin-3

Receptors in cell-cell communication lists:
1. EDNRB (Endothelin receptor type B): listed by Baccin 2019 (via LIANA), CellChatDB (via LIANA), CellChatDB v2, CellPhoneDB v5, CellTalkDB, Cellinker (via LIANA), ConnectomeDB2025, EMBRACE (via LIANA), Guide to Pharmacology (via LIANA), HPMR (via LIANA), ICELLNET (via LIANA), ICELLNET v2, Kirouac 2010 (via LIANA), LIANA consensus, LRdb, NicheNet v1, NicheNet v2, OmniPath ligrecextra, Pavlicev 2017, Qiao 2014, Ramilowski 2015, connectomeDB2020, iTALK; EDN signalling; secreted signaling; KEGG: hsa04080; Signaling by Endothelin; ligand-receptor; Vasoconstrictor peptide; secreted ligand; literature supported; stimulation; PMID 15629009, 8440682, 11982704, 8001160, 8086489, 7524189, 8460684, 8904635, 1713452, 2175397, 30413709, 7509919
2. EDNRA (Endothelin-1 receptor): listed by Baccin 2019 (via LIANA), CellCall (via LIANA), CellChatDB (via LIANA), CellChatDB v2, CellPhoneDB v5, CellTalkDB, Cellinker (via LIANA), ConnectomeDB2025, EMBRACE (via LIANA), ICELLNET v2, LIANA consensus, LRdb, NicheNet v1, NicheNet v2, OmniPath ligrecextra, Pavlicev 2017, Qiao 2014, Ramilowski 2015, connectomeDB2020, iTALK; EDN signalling; secreted signaling; KEGG: hsa04080; Signaling by Endothelin; ligand-receptor; Vasoconstrictor peptide; secreted ligand; literature supported; predicted; PMID 15629009, 8440682, 11982704, 16189514
3. KEL (Kell blood group glycoprotein): listed by Baccin 2019 (via LIANA), CellTalkDB, Cellinker (via LIANA), EMBRACE (via LIANA), LIANA consensus, LRdb, OmniPath ligrecextra, Ramilowski 2015, connectomeDB2020, iTALK; secreted ligand; literature supported; PMID 10438732
4. ADRA1A (Alpha-1A adrenergic receptor): listed by NicheNet v1; predicted
5. ADRA1B (Alpha-1B adrenergic receptor): listed by NicheNet v1; predicted
6. ADRA1D (Alpha-1D adrenergic receptor): listed by NicheNet v1; predicted
7. AGTR1 (Type-1 angiotensin II receptor): listed by NicheNet v1; predicted
8. AVPR1A (Vasopressin V1a receptor): listed by NicheNet v1; predicted
9. AVPR1B (Vasopressin V1b receptor): listed by NicheNet v1; predicted
10. BDKRB1 (B1 bradykinin receptor): listed by NicheNet v1; predicted
11. BDKRB2 (B2 bradykinin receptor): listed by NicheNet v1; predicted
12. CASR (Extracellular calcium-sensing receptor): listed by NicheNet v1; predicted
13. CCKAR (Cholecystokinin receptor type A): listed by NicheNet v1; predicted
14. CCKBR (Gastrin/cholecystokinin type B receptor): listed by NicheNet v1; predicted
15. CHRM1 (Muscarinic acetylcholine receptor M1): listed by NicheNet v1; predicted
16. CHRM3 (Muscarinic acetylcholine receptor M3): listed by NicheNet v1; predicted
17. CHRM5 (Muscarinic acetylcholine receptor M5): listed by NicheNet v1; predicted
18. CYSLTR1 (Cysteinyl leukotriene receptor 1): listed by NicheNet v1; predicted
19. CYSLTR2 (Cysteinyl leukotriene receptor 2): listed by NicheNet v1; predicted
20. F2R (Proteinase-activated receptor 1): listed by NicheNet v1; predicted
21. F2RL1 (Proteinase-activated receptor 2): listed by NicheNet v1; predicted
22. F2RL2 (Proteinase-activated receptor 3): listed by NicheNet v1; predicted
23. F2RL3 (Proteinase-activated receptor 4): listed by NicheNet v1; predicted
24. FFAR1 (Free fatty acid receptor 1): listed by NicheNet v1; predicted
25. FFAR2 (Free fatty acid receptor 2): listed by NicheNet v1; predicted
26. FFAR3 (Free fatty acid receptor 3): listed by NicheNet v1; predicted
27. FPR2 (N-formyl peptide receptor 2): listed by NicheNet v1; predicted
28. GCGR (Glucagon receptor): listed by NicheNet v1; predicted
29. GHSR (Growth hormone secretagogue receptor type 1): listed by NicheNet v1; predicted
30. GNRHR (Gonadotropin-releasing hormone receptor): listed by NicheNet v1; predicted
31. GPR132 (Probable G protein-coupled receptor 132): listed by NicheNet v1; predicted
32. GPR17 (Uracil nucleotide/cysteinyl leukotriene receptor): listed by NicheNet v1; predicted
33. GPR4 (G protein-coupled receptor 4): listed by NicheNet v1; predicted
34. GPR65 (G protein-coupled receptor 65): listed by NicheNet v1; predicted
35. GPR68 (G protein-coupled receptor 68): listed by NicheNet v1; predicted
36. GPRC6A (G protein-coupled receptor family C group 6 member A): listed by NicheNet v1; predicted
37. GRM1 (Metabotropic glutamate receptor 1): listed by NicheNet v1; predicted
38. GRM5 (Metabotropic glutamate receptor 5): listed by NicheNet v1; predicted
39. GRPR (Gastrin-releasing peptide receptor): listed by NicheNet v1; predicted
40. HCRTR1 (Orexin/Hypocretin receptor type 1): listed by NicheNet v1; predicted
41. HCRTR2 (Orexin receptor type 2): listed by NicheNet v1; predicted
42. HRH1 (Histamine H1 receptor): listed by NicheNet v1; predicted
43. HTR2A (5-hydroxytryptamine receptor 2A): listed by NicheNet v1; predicted
44. HTR2B (5-hydroxytryptamine receptor 2B): listed by NicheNet v1; predicted
45. HTR2C (5-hydroxytryptamine receptor 2C): listed by NicheNet v1; predicted
46. KISS1R (KiSS-1 receptor): listed by NicheNet v1; predicted
47. LPAR1 (Lysophosphatidic acid receptor 1): listed by NicheNet v1; predicted
48. LPAR2 (Lysophosphatidic acid receptor 2): listed by NicheNet v1; predicted
49. LPAR3 (Lysophosphatidic acid receptor 3): listed by NicheNet v1; predicted
50. LPAR4 (Lysophosphatidic acid receptor 4): listed by NicheNet v1; predicted
51. LPAR5 (Lysophosphatidic acid receptor 5): listed by NicheNet v1; predicted
52. LPAR6 (Lysophosphatidic acid receptor 6): listed by NicheNet v1; predicted
53. LTB4R (Leukotriene B4 receptor 1): listed by NicheNet v1; predicted
54. LTB4R2 (Leukotriene B4 receptor 2): listed by NicheNet v1; predicted
55. MCHR1 (Melanin-concentrating hormone receptor 1): listed by NicheNet v1; predicted
56. NMBR (Neuromedin-B receptor): listed by NicheNet v1; predicted
57. NMUR1 (Neuromedin-U receptor 1): listed by NicheNet v1; predicted
58. NMUR2 (Neuromedin-U receptor 2): listed by NicheNet v1; predicted
59. NPFFR1 (Neuropeptide FF receptor 1): listed by NicheNet v1; predicted
60. NPFFR2 (Neuropeptide FF receptor 2): listed by NicheNet v1; predicted
61. NPSR1 (Neuropeptide S receptor): listed by NicheNet v1; predicted
62. NTSR1 (Neurotensin receptor type 1): listed by NicheNet v1; predicted
63. NTSR2 (Neurotensin receptor type 2): listed by NicheNet v1; predicted
64. OPN4 (Melanopsin): listed by NicheNet v1; predicted
65. OXTR (Oxytocin receptor): listed by NicheNet v1; predicted
66. P2RY1 (P2Y purinoceptor 1): listed by NicheNet v1; predicted
67. P2RY10 (Putative P2Y purinoceptor 10): listed by NicheNet v1; predicted
68. P2RY2 (P2Y purinoceptor 2): listed by NicheNet v1; predicted
69. P2RY6 (P2Y purinoceptor 6): listed by NicheNet v1; predicted
70. PROKR1 (Prokineticin receptor 1): listed by NicheNet v1; predicted
71. PROKR2 (Prokineticin receptor 2): listed by NicheNet v1; predicted
72. PTAFR (Platelet-activating factor receptor): listed by NicheNet v1; predicted
73. PTGER1 (Prostaglandin E2 receptor EP1 subtype): listed by NicheNet v1; predicted
74. PTGFR (Prostaglandin F2-alpha receptor): listed by NicheNet v1; predicted
75. QRFPR (Pyroglutamylated RF-amide peptide receptor): listed by NicheNet v1; predicted
76. TACR1 (Substance-P receptor): listed by NicheNet v1; predicted
77. TACR2 (Substance-K receptor): listed by NicheNet v1; predicted
78. TACR3 (Neuromedin-K receptor): listed by NicheNet v1; predicted
79. TBXA2R (Thromboxane A2 receptor): listed by NicheNet v1; predicted
80. TRHR (Thyrotropin-releasing hormone receptor): listed by NicheNet v1; predicted
81. UTS2R (Urotensin-2 receptor): listed by NicheNet v1; predicted
82. XCR1 (Chemokine XC receptor 1): listed by NicheNet v1; predicted